Drug: Aldafermin (USAN/INN)
KEGG drug D11734

Properties
- Formula: C940H1472N266O279S11
- Exact mass: 21302.6101
- Mol weight: 21316.10
- Type: Peptide
- Sequence: MRDSSPLVHY GWGDPIRLRH LYTSGPHGLS SCFLRIRADG VVDCARGQSA HSLLEIKAVA LRTVAIKGVH SVRYLCMGAD GKMQGLLQYS EEDCAFEEEI RPDGYNVYRS EKHRLPVSLS SAKQRQLYKN RGFLPLSHFL PMLPMVPEEP EDLRGHLESD MFSSPLETDS MDPFGLVTGL EAVRSPSFEK (Disulfide bride: 32-44, 76-94)

Efficacy
- Laxative, Bile acid synthesis inhibitor

Targets
- FGF19

Classification
- Target-based classification of drugs > Cytokines and receptors > Cytokines > Growth factors (RTK-binding) > FGF19

Comment
- Treatment of nonalcoholic steatohepatitis

Cross-references
- CAS: 1616639-03-2
- PubChem: 405226600
